Pathway figure: Schematic diagram showing the involvement of CPT1C and ceramides in the hypothalamic ghrelin signaling pathway
Paper: Hypothalamic Ceramide Levels Regulated by CPT1C Mediate the Orexigenic Effect of Ghrelin. Sara Ramírez, et al. Diabetes. 2013 Jul;62(7):2329-2337. PMC3712075, F6
Candidate Homo sapiens genes, from OCR of the figure and alias matching: CPT1C, CPT1A, BSX, NPY, AGRP

Caption: Schematic diagram showing the involvement of CPT1C and ceramides in the hypothalamic ghrelin signaling pathway. Ghrelin stimulates the hypothalamic SIRT1/p53/AMPK axis, leading to decreased levels of hypothalamic malonyl-CoA, the physiological inhibitor of CPT1 enzymes. In the “classical” mechanism of ghrelin action, this effect promotes disinhibition of CPT1A, increased fatty acid (FA) oxidation, and altered reactive oxygen species levels. These metabolic changes ultimately activate the nuclear transcription machinery (pCREB, FoxO1, and brain-specific homeobox transcription factor [BSX]), increasing mRNA expression of Agrp and Npy genes. Here, we demonstrate the existence of a parallel downstream pathway involving CPT1C, a specific brain isoform located in the ER, which triggers a short-term increase in ceramide synthesis after ghrelin treatment. This new pathway is of physiological importance because the orexigenic action of ghrelin is totally blunted in CPT1C KO mice or in mice treated with an inhibitor of ceramide synthesis. The fact that central ceramide treatment induces food intake and triggers orexigenic neuropeptides expression in CPT1C KO mice, which have the canonical ghrelin signaling pathway activated during satiating conditions, but not in WT mice, indicates that both branches need to be activated for ghrelin to exert its orexigenic effect.
